EC 1.2.1.30: carboxylate reductase (NADP(+))

Reaction catalysed:
- an aromatic aldehyde + AMP + diphosphate + NADP(+) = an aromatic carboxylate + ATP + NADPH + H(+)
Other names: aryl-aldehyde dehydrogenase (NADP(+))
Comments:
- The enzyme contains an adenylation domain, a phosphopantetheinyl binding domain, and a reductase domain, and requires activation by attachment of a phosphopantetheinyl group.
- The enzyme activates its substrate to an adenylate form, followed by a transfer to the phosphopantetheinyl binding domain.
- The resulting thioester is subsequently transferred to the reductase domain, where it is reduced to an aldehyde and released.
Class: Oxidoreductases (EC 1.-.-.-) > Acting on the aldehyde or oxo group of donors (EC 1.2.-.-) > With NAD(+) or NADP(+) as acceptor (EC 1.2.1.-)
Rhea reactions: an aromatic aldehyde + AMP + diphosphate + NADP(+) = an aromatic carboxylate + NADPH + ATP + H(+) (RHEA:19229)
Cofactors recorded on its proteins: Mg(2+) (1), pantetheine 4'-phosphate (1)

Swiss-Prot proteins (2 in 2 organisms):
- Neurospora crassa (strain ATCC 24698 / 74-OR23-1A / CBS 708.71 / DSM 1257 / FGSC 987): NCU05000 (Q7RW48)
- Nocardia iowensis: car (Q6RKB1)
